conserved hypothetical protein (PA2771)

Organism: Pseudomonas aeruginosa PAO1
Location: Cytoplasmic Membrane
Specific function: protein binding, diguanylate cyclase activity

Gene Ontology
Function: protein binding; diguanylate cyclase activity